sodium perchlorate
Rattus norvegicus, Comparative Toxicogenomics Database, MeSH C031068

Sodium perchlorate results in increased expression of mRNA:
- Cga, Ifng, Il1a, Il6, Slc5a5, Tnf, Tpo, Trh, Tshb, Tshr (PMID 29139221)

Sodium perchlorate results in increased expression of protein:
- Cga, Nkx2-1, Pax8, Slc5a5, Tg, Tpo, Tshb, Tshr (PMID 29139221)

Sodium perchlorate results in decreased activity of protein:
- Slc5a5 (PMID 26827900)
- Tpo (PMID 23959146)

Sodium perchlorate results in decreased expression of mRNA:
- Dio1 (PMID 29139221)

Sodium perchlorate results in decreased expression of protein:
- Trh (PMID 29139221)

Interactions in context:
- [Iodine deficiency co-treated with sodium perchlorate] results in decreased expression of ALDH1L1 protein (PMID 30090431)
- [Iodine deficiency co-treated with sodium perchlorate] results in decreased expression of ALDH5A1 protein (PMID 30090431)
- [Iodine deficiency co-treated with sodium perchlorate] results in decreased expression of CTH protein (PMID 30090431)
- [[Iodine deficiency co-treated with sodium perchlorate] affects the susceptibility to hexabromocyclododecane] which results in decreased expression of CYB5A protein (PMID 30090431)
- [sodium perchlorate results in increased abundance of perchlorate] which results in increased expression of FOS protein (PMID 30991129)
- [[Iodine deficiency co-treated with sodium perchlorate] affects the susceptibility to hexabromocyclododecane] which results in decreased expression of FTCD protein (PMID 30090431)
- [[Iodine deficiency co-treated with sodium perchlorate] affects the susceptibility to hexabromocyclododecane] which results in increased expression of GAMT protein (PMID 30090431)
- sodium perchlorate results in increased expression of and results in increased secretion of IFNG protein (PMID 29139221)
- sodium perchlorate results in increased expression of and results in increased secretion of IL6 protein (PMID 29139221)
- [Iodine deficiency co-treated with sodium perchlorate] results in decreased expression of KRT18 protein (PMID 30090431)
- [Iodine deficiency co-treated with sodium perchlorate] results in increased secretion of LEP protein (PMID 30090431)
- [Iodine deficiency co-treated with sodium perchlorate] results in decreased secretion of LHB protein (PMID 30090431)
- [[Iodine deficiency co-treated with sodium perchlorate] affects the susceptibility to hexabromocyclododecane] which results in increased expression of PON1 protein (PMID 30090431)
- [Iodine deficiency co-treated with sodium perchlorate] results in decreased expression of PON1 protein (PMID 30090431)
- [[Iodine deficiency co-treated with sodium perchlorate] affects the susceptibility to hexabromocyclododecane] which results in increased expression of PON2 protein (PMID 30090431)
- sodium perchlorate inhibits the reaction [SLC5A5 protein results in increased uptake of Sodium Iodide] (PMID 12489024, 15520214)
- sodium perchlorate results in increased expression of and results in increased secretion of TNF protein (PMID 29139221)
- [Iodine deficiency co-treated with sodium perchlorate] results in increased secretion of TSHB protein (PMID 30090431)

Effects on cell and tissue processes:
- [sodium perchlorate results in increased abundance of perchlorate] which results in increased cellular response to DNA damage stimulus, in Testis (PMID 30991129)
- [sodium perchlorate results in increased abundance of perchlorate] which results in decreased glutathione biosynthetic process, in Testis (PMID 30991129)
- [sodium perchlorate results in increased abundance of perchlorate] which results in increased lipid catabolic process, in Testis (PMID 30991129)
- [[sodium perchlorate results in increased abundance of perchlorate] which results in increased lipid catabolic process] which results in increased abundance of Malondialdehyde, in Testis (PMID 30991129)
- hexabromocyclododecane promotes the reaction [[Iodine deficiency co-treated with sodium perchlorate] results in increased negative regulation of insulin secretion], in Blood (PMID 30090431)
- [Iodine deficiency co-treated with sodium perchlorate] results in increased negative regulation of insulin secretion, in Blood (PMID 30090431)
- sodium perchlorate results in increased negative regulation of iodide transport, in Thyroid Gland, Cell Line (PMID 39069214)
- [Iodine deficiency co-treated with sodium perchlorate] results in increased negative regulation of multicellular organism growth, in Body Regions (PMID 30090431)
- [Iodine deficiency co-treated with sodium perchlorate] results in increased negative regulation of organ growth, in Liver (PMID 30090431)
- sodium perchlorate results in increased negative regulation of organ growth, in Heart (PMID 29139221)
- [Iodine deficiency co-treated with sodium perchlorate] results in increased negative regulation of thyroid hormone generation, in Blood (PMID 30090431)
- [[Iodine deficiency co-treated with sodium perchlorate] results in increased negative regulation of thyroid hormone generation] which results in decreased secretion of Thyroxine, in Blood (PMID 30090431)
- [[Iodine deficiency co-treated with sodium perchlorate] results in increased negative regulation of thyroid hormone generation] which results in decreased secretion of Triiodothyronine, in Blood (PMID 30090431)
- sodium perchlorate results in increased negative regulation of thyroid hormone generation, in Serum (PMID 29139221)
- [sodium perchlorate results in increased negative regulation of thyroid hormone generation] which results in decreased secretion of Thyroxine, in Serum (PMID 29139221)
- [sodium perchlorate results in increased negative regulation of thyroid hormone generation] which results in decreased secretion of Triiodothyronine, in Serum (PMID 29139221)
- [[Iodine deficiency co-treated with sodium perchlorate] results in increased positive regulation of corticosterone secretion] which results in decreased secretion of Triiodothyronine, in Blood (PMID 30090431)
- sodium perchlorate results in decreased positive regulation of iodide transmembrane transport, in Thyroid Gland, Epithelial Cells, Cell Line (PMID 26827900)
- [sodium perchlorate results in decreased positive regulation of iodide transmembrane transport] which results in decreased uptake of Sodium Iodide, in Thyroid Gland, Epithelial Cells, Cell Line (PMID 26827900)
- sodium perchlorate results in increased positive regulation of thyroid-stimulating hormone secretion, in Serum (PMID 29139221)
- [Iodine deficiency co-treated with sodium perchlorate] results in increased response to toxic substance, in Blood (PMID 30090431)
- [[Iodine deficiency co-treated with sodium perchlorate] results in increased response to toxic substance] which results in increased uptake of and affects the susceptibility to hexabromocyclododecane, in Blood (PMID 30090431)
- [sodium perchlorate results in increased abundance of perchlorate] which results in decreased thyroid hormone generation, in Serum (PMID 30991129)
- [[sodium perchlorate results in increased abundance of perchlorate] which results in decreased thyroid hormone generation] which results in decreased abundance of Triiodothyronine, in Serum (PMID 30991129)
- sodium perchlorate results in increased tyrosine metabolic process, in Thyroid Gland, Cell Line (PMID 39069214)
